Curated chemical-gene interactions, Comparative Toxicogenomics Database
Organism: Gallus gallus

Interactions in context:
- the compound binds to and results in increased activity of ESR1 protein (PMID 33049310)

Compound: N-(2-ethylhexyl)-5-norbornene-2,3-dicarboxamide (MeSH C004371)
